MNXR164170: intrinsic cysteine-dependent pyridinium-3,5-bisthiocarboxylic acid mononucleotide synthase

Reaction: a [LarE]-L-cysteine + ATP + pyridinium-3-carboxylate-5-thiocarboxylate mononucleotide = diphosphate + H(+) + dehydroalanine residue + AMP + pyridinium-3,5-bisthiocarboxylate mononucleotide
Mass and charge balanced.
Compounds:
- a [LarE]-L-cysteine (MNXM1089774; metacycM:LarE-L-cysteine), C3H5NOS*2, charge 0, SMILES [*]N[C@@H](CS)C([*])=O
- ATP (MNXM3; chebi:30616), C10H12N5O13P3, charge -4, SMILES NC1=NC=NC2=C1N=CN2[C@@H]1O[C@H](COP(=O)([O-])OP(=O)([O-])OP(=O)([O-])[O-])[C@@H](O)[C@H]1O
- pyridinium-3-carboxylate-5-thiocarboxylate mononucleotide (MNXM745495; chebi:138330), C12H11NO10PS, charge -3, SMILES O=C([O-])C1=C[N+]([C@@H]2O[C@H](COP(=O)([O-])[O-])[C@@H](O)[C@H]2O)=CC(C(=O)[S-])=C1
- diphosphate (MNXM11; chebi:33019), HO7P2, charge -3, SMILES [H]OP(=O)([O-])OP(=O)([O-])[O-]
- H(+) (MNXM1; mnx:PROTON), H, charge 1, SMILES [H+]
- dehydroalanine residue (MNXM727952; chebi:90873), C3H3NO*2, charge 0, SMILES [*]NC(=C)C([*])=O
- AMP (MNXM728294; chebi:456215), C10H12N5O7P, charge -2, SMILES NC1=NC=NC2=C1N=CN2[C@@H]1O[C@H](COP(=O)([O-])[O-])[C@@H](O)[C@H]1O
- pyridinium-3,5-bisthiocarboxylate mononucleotide (MNXM745232; chebi:137372), C12H11NO9PS2, charge -3, SMILES O=C([S-])C1=CC(C(=O)[S-])=C[N+]([C@@H]2O[C@H](COP(=O)([O-])[O-])[C@@H](O)[C@H]2O)=C1
EC numbers: 4.4.1.37 (intrinsic cysteine-dependent pyridinium-3,5-bisthiocarboxylic acid mononucleotide synthase)

The same reaction in each source database:
- MetaCyc RXN-19050: a [LarE]-L-cysteine + pyridin-1-ium-3-carboxylate-5-thiocarboxylate mononucleotide + ATP => a [LarE]-dehydroalanine + pyridin-1-ium-3,5-bisthiocarboxylate mononucleotide + AMP + diphosphate
